Organism: Homo sapiens
Cofactors: Zinc (II) ion
EC: 3.5.4.3
Copies in the complex: 2

Reactions catalysed:
Guanine + Water => Xanthine + Ammonia
Cytidine + Water => Uridine + Ammonia

Function:
Catalyzes the hydrolytic deamination of guanine, producing xanthine and ammonia (By similarity).

Enzyme or complex: Guanine deaminase (GDA, UniProt Q9Y2T3)